Pathway figure: Signaling pathway of BDNF
Paper: Brain-derived neurotrophic factor and its clinical implications. Siresha Bathina, et al. Arch Med Sci. 2015 Dec 10;11(6):1164-1178. PMC4697050, F3
Text mining of the figure suggests these Homo sapiens genes: GRB2, GAB1, BAD

Caption: Signaling pathway of BDNF. BDNF binds to its high-affinity receptor tyrosine kinase B (TrkB), resulting in the recruitment of proteins that activate three different signal transduction cascades. One cascade involves sequential activation of insulin receptor substrate-1 (IRS-1/2), phosphatidylinositol-3-kinase (PI-3K) and protein kinase B (Akt). The second is the activation of Shc/Grb2, Ras, Raf, mitogen-activated protein kinase kinases (MEKs) and extracellular signal regulated kinases (ERKs). The third cascade involves phospholipase C (PLC), inositol (1,4,5)-trisphosphate [Ins(1,4,5)P3], diacylglycerol (DAG) and protein kinase C (PKC). BDNF signaling pathways activate one or more transcription factors (cAMP-response-element-binding protein (CREB) and CREB-binding protein (CBP) that regulate expression of genes encoding proteins involved in neural plasticity, stress resistance and cell survival. This figure is adapted and modified from refs. [] and []
